Biosynthesis of atpenin B in Penicillium oxalicum 114-2

Organism: Penicillium oxalicum 114-2 (NCBI taxon 933388)
Biosynthetic class: NRPS, Type I; PKS, Iterative type I
Locus: KB644415.1, positions 3583596-3620596. Evidence linking the locus to the compound: Heterologous expression
Annotation: completeness complete, quality questionable.

Compounds
- atpenin B: SMILES CCC(C)CC(C)C(=O)C1=C(C(=C(NC1=O)OC)OC)O; bioactivity: antibacterial, antifungal, inhibitor; structure evidence: NMR; Total synthesis; database ids npatlas:NPA018005, pubchem:54676869

Assembly line
Module 1 on PDE_09198 (PKS modular): ketosynthase - acyltransferase - dehydratase - ketoreductase - methyltransferase. iterative
Module 2 on PDE_09198 (NRPS type1): condensation (LCL) - adenylation selecting tyrosine [Structure-based inference; Homology]. inactive

Genes, in cluster order
- PDE_09192 (EPS34228.1): hypothetical protein. predicted role: biosynthetic; domains DUF3328
- PDE_09193 (EPS34229.1): hypothetical protein
- PDE_09194 (EPS34230.1): flavin-dependent monooxygenase. role: tailoring (shown by other in vivo study)
- PDE_09195 (EPS34231.1): hypothetical protein
- PDE_09196 (EPS34232.1): o-methyl transferase. role: tailoring (shown by other in vivo study)
- PDE_09197 (EPS34233.1): transcription factor. role: regulation (shown by other in vivo study)
- PDE_09198 (EPS34234.1): nonribosomal peptide synthatase-polyketide synthase. role: precursor biosynthesis (shown by other in vivo study); domain order PKS_KS(Iterative-KS) - PKS_AT - PKS_DH - cMT - PKS_KR - PKS_PP - Condensation_LCL - AMP-binding - PCP - TD
- PDE_09199 (EPS34235.1): cytochrome P450 monooxygenase. role: scaffold biosynthesis (shown by other in vivo study); domains p450
- PDE_09200 (EPS34236.1): flavin-dependent monooxygenase. predicted role: biosynthetic, additional
- PDE_09201 (EPS34237.1): trans-enoyl reductase. role: precursor biosynthesis (shown by other in vivo study); domain order PKS_ER
- PDE_09202 (EPS34238.1): cytochrome P450 monooxygenase. role: tailoring (shown by other in vivo study); domains p450

References: doi:10.1073/pnas.0237315100, doi:10.1021/jacs.0c03438